C1S
Organism: Homo sapiens

Complexes listed under this subunit:
C1R, C1QC, C1S [KEGG-MEDICUS]
C1R, C1QA, C1S [KEGG-MEDICUS]
C1R, C1QB, C1S [KEGG-MEDICUS]
SERPING1, C1S x2 [PDB; PDB:8w18]
Complement C1 complex: C1R, C1QA, C1QB, C1QC, C1S [SIGNOR]
C1R x2, C1S x2 [PDB, hu.MAP2, hu.MAP3; PDB:6f1c, PDB:6f1h]
C1S x2 [PDB; PDB:1nzi, PDB:4lmf, PDB:5ubm, PDB:8gmn, PDB:4j1y]